Ligand: C1orf194
Organism: Homo sapiens

Receptors in cell-cell communication lists:
- PLSCR4 (Phospholipid scramblase 4): listed by LRdb, Ramilowski 2015, iTALK; putative